CRLF1: pathway-derived functional interactions
Reactome functional interaction network. Organism: Homo sapiens.

CRLF1 is acted on by [expression control] MYC, SUZ12.
CRLF1 is functionally linked, without direction, to [same complex, shared input] CLCF1, CNTFR, IL27, IL6ST, JAK1, JAK2, LIFR.